Organism: Geobacter metallireducens (strain ATCC 53774 / DSM 7210 / GS-15)

Sub-pathway: protoheme from protoporphyrin-IX
Step 1 of 1: Ferrochelatase, gene hemH (Gmet_0019), UniProt Q39ZQ5, EC 4.98.1.1
  heme b + 2 H(+) = protoporphyrin IX + Fe(2+) [RHEA:22584]
  Location: Cytoplasm
  Evidence for the pathway: by sequence model

Pathway: protoheme biosynthesis (porphyrin-containing compound metabolism) in Geobacter metallireducens (strain ATCC 53774 / DSM 7210 / GS-15).
